Reactive Oxygen Species (part 15 of 19)
Homo sapiens, Comparative Toxicogenomics Database, MeSH D017382

- [Hydrogen Peroxide affects reactive oxygen species metabolic process] which results in increased abundance of Reactive Oxygen Species, in Trophoblasts, Cell Line (PMID 38574953)
- [Hydrogen Peroxide affects reactive oxygen species metabolic process] which results in increased abundance of Reactive Oxygen Species, in Brain, Cell Line, Tumor (PMID 38325586)
- [Hydrogen Peroxide results in increased reactive oxygen species metabolic process] which results in increased abundance of Reactive Oxygen Species, in Periodontal Ligament, Stem Cells, Cells, Cultured (PMID 39743035)
- [hydroquinone affects reactive oxygen species metabolic process] which affects the abundance of Reactive Oxygen Species, in Spleen, Lymphocytes, Cell Line (PMID 37148176)
- [hydroquinone affects reactive oxygen species metabolic process] which results in increased abundance of Reactive Oxygen Species, in Lymphocytes, Cell Line, Transformed (PMID 35123993)
- [hydroquinone affects reactive oxygen species metabolic process] which results in increased abundance of Reactive Oxygen Species, in Synoviocytes, Cells, Cultured (PMID 34200499)
- [hydroquinone affects reactive oxygen species metabolic process] which results in increased abundance of Reactive Oxygen Species, in Retinal Pigment Epithelium, Cells, Cultured (PMID 32818234)
- [hydroquinone affects reactive oxygen species metabolic process] which results in increased abundance of Reactive Oxygen Species, in Retinal Pigment Epithelium, Cell Line (PMID 28961056, 32141582)
- [hydroquinone affects reactive oxygen species metabolic process] which results in increased abundance of Reactive Oxygen Species, in Lymphocytes, Cell Line (PMID 26335980, 28983606)
- [hydroquinone affects reactive oxygen species metabolic process] which results in increased abundance of Reactive Oxygen Species, in Ependymoglial Cells, Cell Line (PMID 28961056)
- [hydroquinone affects reactive oxygen species metabolic process] which results in increased abundance of Reactive Oxygen Species, in Lymphocytes, Cell Line, Intracellular Space (PMID 28843007)
- [hydroquinone affects reactive oxygen species metabolic process] which results in increased abundance of Reactive Oxygen Species, in K562 Cells, Intracellular Space (PMID 24709103)
- [hydroquinone affects reactive oxygen species metabolic process] which results in increased abundance of Reactive Oxygen Species, in HEK293 Cells (PMID 23940045)
- [[hydroquinone co-treated with WEHI-539] affects reactive oxygen species metabolic process] which results in increased abundance of Reactive Oxygen Species, in U937 Cells (PMID 35561756)
- [[hydroquinone co-treated with WEHI-539] affects reactive oxygen species metabolic process] which results in increased abundance of Reactive Oxygen Species, in U937 Cells, Mitochondria (PMID 35561756)
- [hydroxyethyl methacrylate affects reactive oxygen species metabolic process] which results in increased abundance of Reactive Oxygen Species, in Odontoblasts, Cell Line, Intracellular Space (PMID 33248029)
- [hydroxyhydroquinone results in increased reactive oxygen species metabolic process] which results in increased abundance of Reactive Oxygen Species, in HeLa Cells (PMID 39245080)
- [Hydroxyurea affects reactive oxygen species metabolic process] which results in increased abundance of Reactive Oxygen Species, in Neurons, Cell Line, Tumor (PMID 34748853)
- [Ibuprofen affects reactive oxygen species metabolic process] which results in decreased abundance of Reactive Oxygen Species, in Neurons, Cell Line, Tumor (PMID 34748853)
- [icariside I affects reactive oxygen species metabolic process] which results in increased abundance of Reactive Oxygen Species, in Hepatocytes, Cell Line, Intracellular Space (PMID 31629066)
- [icariside I affects reactive oxygen species metabolic process] which results in increased abundance of Reactive Oxygen Species, in Hep G2 Cells, Intracellular Space (PMID 31629066)
- IDF-11774 inhibits the reaction [[Trabectedin affects reactive oxygen species metabolic process] which results in increased abundance of Reactive Oxygen Species], in A549 Cells (PMID 36396105)
- [IL1A protein affects reactive oxygen species metabolic process] which results in increased abundance of Reactive Oxygen Species, in Chondrocytes, Cell Line, Mitochondria (PMID 34250664)
- [IL33 protein affects reactive oxygen species metabolic process] which results in increased abundance of Reactive Oxygen Species, in Mast Cells, Cell Line, Tumor, Mitochondria (PMID 35670019)
- [Imatinib Mesylate affects reactive oxygen species metabolic process] which results in increased abundance of Reactive Oxygen Species, in Hep G2 Cells (PMID 35190838)
- [Imatinib Mesylate affects reactive oxygen species metabolic process] which results in increased abundance of Reactive Oxygen Species, in Liver, Cell Line (PMID 35597499)
- [[Imatinib Mesylate co-treated with Ficusin] affects reactive oxygen species metabolic process] which results in increased abundance of Reactive Oxygen Species, in Liver, Cell Line (PMID 35597499)
- [imidacloprid affects reactive oxygen species metabolic process] which results in decreased abundance of Reactive Oxygen Species, in Breast, Cell Line, Tumor, Intracellular Space (PMID 35457321)
- [imidacloprid affects reactive oxygen species metabolic process] which results in increased abundance of Reactive Oxygen Species, in MCF-7 Cells, Intracellular Space (PMID 35457321)
- [Imipramine affects reactive oxygen species metabolic process] which results in decreased abundance of Reactive Oxygen Species, in Neurons, Cell Line, Tumor (PMID 34748853)
- [IMOL S-140 affects reactive oxygen species metabolic process] which results in decreased abundance of Reactive Oxygen Species, in Hep G2 Cells (PMID 38518089)
- [Indican results in increased reactive oxygen species metabolic process] which results in increased abundance of Reactive Oxygen Species, in Endothelial Cells, Cell Line (PMID 39105397)
- [indole-3-carbinol affects reactive oxygen species metabolic process] which results in increased abundance of Reactive Oxygen Species, in Lung, Cell Line, Tumor (PMID 33118390)
- [indole-3-carbinol results in increased reactive oxygen species metabolic process] which results in increased abundance of Reactive Oxygen Species, in Colon, Cell Line, Tumor, Intracellular Space (PMID 34085558)
- iodopravadoline inhibits the reaction [[1,1-dimethylbutyl-1-deoxy-Delta(9)-THC affects reactive oxygen species metabolic process] which results in increased abundance of Reactive Oxygen Species], in Lung, Macrophages, Cells, Cultured (PMID 26467187)
- iodopravadoline inhibits the reaction [[glyceryl 2-arachidonate affects reactive oxygen species metabolic process] which results in increased abundance of Reactive Oxygen Species], in Endometrium, Cell Line, Tumor (PMID 29441458)
- iodoresiniferatoxin inhibits the reaction [[anandamide affects reactive oxygen species metabolic process] which results in increased abundance of Reactive Oxygen Species], in Endometrium, Cell Line, Tumor (PMID 29441458)
- [Irinotecan affects reactive oxygen species metabolic process] which results in increased abundance of Reactive Oxygen Species, in Caco-2 Cells, Intracellular Space (PMID 34699766)
- [Irinotecan affects reactive oxygen species metabolic process] which results in increased secretion of Reactive Oxygen Species, in Caco-2 Cells (PMID 34699766)
- [isoliensinine affects reactive oxygen species metabolic process] which results in increased abundance of Reactive Oxygen Species, in Breast, Cell Line, Tumor (PMID 26219228)
- [isoliensinine affects reactive oxygen species metabolic process] which results in increased abundance of Reactive Oxygen Species, in Intestine, Large, Cell Line, Tumor, Intracellular Space (PMID 31255669)
- isoliensinine promotes the reaction [[Cisplatin affects reactive oxygen species metabolic process] which results in increased abundance of Reactive Oxygen Species], in Intestine, Large, Cell Line, Tumor, Intracellular Space (PMID 31255669)
- [Isoniazid affects reactive oxygen species metabolic process] which results in increased abundance of Reactive Oxygen Species, in Hepatocytes, Cells, Cultured (PMID 35156134)
- [Isoniazid affects reactive oxygen species metabolic process] which results in increased abundance of Reactive Oxygen Species, in Hep G2 Cells (PMID 20433247)
- [Isoniazid results in increased reactive oxygen species metabolic process] which results in increased abundance of Reactive Oxygen Species, in Hep G2 Cells, Mitochondria (PMID 40015660)
- [Ivermectin results in increased reactive oxygen species metabolic process] which results in increased abundance of Reactive Oxygen Species, in Bone and Bones, Cell Line, Tumor, Intracellular Space (PMID 36503300)
- IWR-1 compound inhibits the reaction [ADM2 protein inhibits the reaction [[Amiodarone affects reactive oxygen species metabolic process] which results in increased abundance of Reactive Oxygen Species]], in Human Umbilical Vein Endothelial Cells (PMID 34434487)
- jujuboside A inhibits the reaction [[[Glucose co-treated with Fatty Acids, Nonesterified] results in increased reactive oxygen species metabolic process] which results in increased abundance of Reactive Oxygen Species], in Hep G2 Cells (PMID 39059604)
- kaempferol analog inhibits the reaction [[Acetaminophen affects reactive oxygen species metabolic process] which results in increased abundance of Reactive Oxygen Species], in Hepatocytes, Cell Line (PMID 36150480)
- [Ketoconazole affects reactive oxygen species metabolic process] which results in increased abundance of Reactive Oxygen Species, in Hep G2 Cells (PMID 35156134)
- [Ketoconazole affects reactive oxygen species metabolic process] which results in increased abundance of Reactive Oxygen Species, in Hepatocytes, Cells, Cultured (PMID 35156134)
- [kirenol affects reactive oxygen species metabolic process] which results in increased abundance of Reactive Oxygen Species, in Thyroid Gland, Cell Line, Tumor, Intracellular Space (PMID 33331091)
- [Lactic Acid results in decreased reactive oxygen species metabolic process] which results in decreased abundance of Reactive Oxygen Species, in Prostate, Cell Line, Tumor, Intracellular Space (PMID 37611839)
- [lactucin results in increased reactive oxygen species metabolic process] which results in increased abundance of Reactive Oxygen Species, in Kidney, Cell Line, Tumor, Intracellular Space (PMID 34302634)
- [[lead acetate results in increased abundance of Lead] which affects reactive oxygen species metabolic process] which results in increased abundance of Reactive Oxygen Species, in Neurons, Cell Line, Tumor, Mitochondria (PMID 35300571)
- [[[lead acetate results in increased abundance of Lead] which co-treated with amyloid beta-protein (1-40)] affects reactive oxygen species metabolic process] which results in increased abundance of Reactive Oxygen Species, in Neurons, Cell Line, Tumor, Mitochondria (PMID 35300571)
- [[[lead acetate results in increased abundance of Lead] which co-treated with amyloid beta-protein (25-35)] affects reactive oxygen species metabolic process] which results in increased abundance of Reactive Oxygen Species, in Neurons, Cell Line, Tumor, Mitochondria (PMID 35300571)
- [[lead acetate results in increased abundance of Lead] which results in increased reactive oxygen species metabolic process] which results in increased abundance of Reactive Oxygen Species, in Neurons, Cell Line, Tumor, Intracellular Space (PMID 39032614)
- [Lead results in increased reactive oxygen species metabolic process] which results in increased abundance of Reactive Oxygen Species, in Microglia, Cell Line, Transformed, Intracellular Space (PMID 38700421)
- leonurine inhibits the reaction [[erastin affects reactive oxygen species metabolic process] which results in increased abundance of Reactive Oxygen Species], in Kidney Tubules, Proximal, Cells, Cultured (PMID 38670420)
- [Linoleic Acid affects reactive oxygen species metabolic process] which results in increased abundance of Reactive Oxygen Species, in Kidney Tubules, Proximal, Cell Line (PMID 31686351)
- [Linoleic Acid analog affects reactive oxygen species metabolic process] which results in increased abundance of Reactive Oxygen Species, in Kidney Tubules, Proximal, Cell Line (PMID 31686351)
- [lipopolysaccharide, E coli O55-B5 results in increased reactive oxygen species metabolic process] which results in increased abundance of Reactive Oxygen Species, in Bronchi, Cell Line, Transformed (PMID 38454815)
- [Lipopolysaccharides affects reactive oxygen species metabolic process] which results in increased abundance of Reactive Oxygen Species, in Liver, Cell Line (PMID 34416243)
- [Lipopolysaccharides affects reactive oxygen species metabolic process] which results in increased abundance of Reactive Oxygen Species, in THP-1 Cells, Microglia (PMID 34774662)
- [Lipopolysaccharides affects reactive oxygen species metabolic process] which results in increased abundance of Reactive Oxygen Species, in Chondrocytes, Cell Line, Transformed (PMID 34791735)
- [Lipopolysaccharides affects reactive oxygen species metabolic process] which results in increased abundance of Reactive Oxygen Species, in Human Umbilical Vein Endothelial Cells, Intracellular Space (PMID 36055550)
- [Lipopolysaccharides affects reactive oxygen species metabolic process] which results in increased abundance of Reactive Oxygen Species, in Urinary Bladder, Epithelial Cells, Cell Line, Tumor, Intracellular Space (PMID 37702107)
- [[Lipopolysaccharides co-treated with Adenosine Triphosphate] affects reactive oxygen species metabolic process] which results in increased abundance of Reactive Oxygen Species, in THP-1 Cells, Macrophages, Intracellular Space (PMID 34217685)
- [[Lipopolysaccharides co-treated with Adenosine Triphosphate] affects reactive oxygen species metabolic process] which results in increased abundance of Reactive Oxygen Species, in THP-1 Cells, Macrophages, Mitochondria (PMID 34217685)
- [[Lipopolysaccharides co-treated with Adenosine Triphosphate] affects reactive oxygen species metabolic process] which results in increased abundance of Reactive Oxygen Species, in Kidney, Cell Line (PMID 38135199)
- Lipopolysaccharides promotes the reaction [[Acrolein affects reactive oxygen species metabolic process] which results in increased abundance of Reactive Oxygen Species], in Human Umbilical Vein Endothelial Cells, Intracellular Space (PMID 36055550)
- [Lipopolysaccharides results in increased reactive oxygen species metabolic process] which results in increased abundance of Reactive Oxygen Species, in Bronchi, Epithelial Cells, Cell Line (PMID 38229325)
- [Lipopolysaccharides results in increased reactive oxygen species metabolic process] which results in increased abundance of Reactive Oxygen Species, in Urinary Bladder, Epithelial Cells, Cell Line, Tumor (PMID 38009396)
- liproxstatin-1 inhibits the reaction [[erastin results in increased reactive oxygen species metabolic process] which results in increased abundance of Reactive Oxygen Species], in Tongue, Cell Line, Tumor (PMID 40009568)
- liproxstatin-1 inhibits the reaction [[[Ropivacaine co-treated with Cisplatin] results in increased reactive oxygen species metabolic process] which results in increased abundance of Reactive Oxygen Species], in Colon, Cell Line, Tumor (PMID 39053794)
- liproxstatin-1 inhibits the reaction [[[Ropivacaine results in increased susceptibility to Cisplatin] which results in increased reactive oxygen species metabolic process] which results in increased abundance of Reactive Oxygen Species], in Colon, Cell Line, Tumor (PMID 39053794)
- liproxstatin-1 inhibits the reaction [[RSL3 compound results in increased reactive oxygen species metabolic process] which results in increased abundance of Reactive Oxygen Species], in Tongue, Cell Line, Tumor (PMID 40009568)
- liproxstatin-1 inhibits the reaction [[Sorafenib results in increased reactive oxygen species metabolic process] which results in increased abundance of Reactive Oxygen Species], in Tongue, Cell Line, Tumor (PMID 40009568)
- liproxstatin-1 inhibits the reaction [[Trabectedin affects reactive oxygen species metabolic process] which results in increased abundance of Reactive Oxygen Species], in A549 Cells (PMID 36396105)
- [Lithium Chloride affects reactive oxygen species metabolic process] which results in increased abundance of Reactive Oxygen Species, in Neurons, Cell Line, Tumor (PMID 34748853)
- [Lithium Chloride results in increased abundance of Lithium] inhibits the reaction [[Paraquat affects reactive oxygen species metabolic process] which results in increased abundance of Reactive Oxygen Species], in Neurons, Cell Line, Tumor (PMID 26074776)
- lixisenatide inhibits the reaction [[Lipopolysaccharides results in increased reactive oxygen species metabolic process] which results in increased abundance of Reactive Oxygen Species], in Bronchi, Epithelial Cells, Cell Line (PMID 38229325)
- [lobetyolin results in increased reactive oxygen species metabolic process] which results in increased abundance of Reactive Oxygen Species, in Breast, Cell Line, Tumor, Intracellular Space (PMID 34075790)
- [Luteolin affects reactive oxygen species metabolic process] which results in decreased secretion of Reactive Oxygen Species, in Caco-2 Cells (PMID 34699766)
- Luteolin inhibits the reaction [[decabromobiphenyl ether affects reactive oxygen species metabolic process] which results in increased abundance of Reactive Oxygen Species], in Caco-2 Cells (PMID 33675858)
- Luteolin inhibits the reaction [[Indican results in increased reactive oxygen species metabolic process] which results in increased abundance of Reactive Oxygen Species], in Endothelial Cells, Cell Line (PMID 39105397)
- Luteolin inhibits the reaction [[Irinotecan affects reactive oxygen species metabolic process] which results in increased abundance of Reactive Oxygen Species], in Caco-2 Cells, Intracellular Space (PMID 34699766)
- Luteolin inhibits the reaction [[Irinotecan affects reactive oxygen species metabolic process] which results in increased secretion of Reactive Oxygen Species], in Caco-2 Cells (PMID 34699766)
- Luteolin inhibits the reaction [[[Lipopolysaccharides co-treated with Adenosine Triphosphate] affects reactive oxygen species metabolic process] which results in increased abundance of Reactive Oxygen Species], in THP-1 Cells, Macrophages, Intracellular Space (PMID 34217685)
- Luteolin inhibits the reaction [[[Lipopolysaccharides co-treated with Adenosine Triphosphate] affects reactive oxygen species metabolic process] which results in increased abundance of Reactive Oxygen Species], in THP-1 Cells, Macrophages, Mitochondria (PMID 34217685)
- Luteolin inhibits the reaction [[Metals, Heavy affects reactive oxygen species metabolic process] which results in increased abundance of Reactive Oxygen Species], in Hepatocytes, Cell Line, Intracellular Space (PMID 29115570)
- [Lys49-phospholipase A2, Bothrops lternatus results in increased reactive oxygen species metabolic process] which results in increased abundance of Reactive Oxygen Species, in Trophoblasts, Cell Line, Tumor (PMID 39922520)
- [lysionotin affects reactive oxygen species metabolic process] which results in increased abundance of Reactive Oxygen Species, in Hep G2 Cells, Intracellular Space (PMID 33989594)
- [lysionotin affects reactive oxygen species metabolic process] which results in increased abundance of Reactive Oxygen Species, in Liver, Cell Line, Tumor, Intracellular Space (PMID 33989594)
- malvidin inhibits the reaction [[[Lipopolysaccharides co-treated with Adenosine Triphosphate] affects reactive oxygen species metabolic process] which results in increased abundance of Reactive Oxygen Species], in Kidney, Cell Line (PMID 38135199)
- [[manganese chloride results in increased abundance of Manganese] which affects reactive oxygen species metabolic process] which results in increased abundance of Reactive Oxygen Species, in Astrocytes, Cell Line (PMID 34310962)
- MARVELD1 protein inhibits the reaction [[Arsenic Trioxide affects reactive oxygen species metabolic process] which results in increased abundance of Reactive Oxygen Species], in Hep G2 Cells, Intracellular Space (PMID 31205918)
- [[MARVELD1 protein results in decreased susceptibility to Arsenic Trioxide] which affects reactive oxygen species metabolic process] which results in decreased abundance of Reactive Oxygen Species, in Hep G2 Cells, Intracellular Space (PMID 31205918)
- MB protein promotes the reaction [[Doxycycline results in increased reactive oxygen species metabolic process] which results in increased abundance of Reactive Oxygen Species], in Pancreas, Cell Line, Tumor (PMID 38115220)
- MCU protein affects the reaction [[evodiamine affects reactive oxygen species metabolic process] which results in increased abundance of Reactive Oxygen Species], in Stomach, Cell Line, Tumor, Intracellular Space (PMID 34808100)
- MCU protein affects the reaction [[evodiamine affects reactive oxygen species metabolic process] which results in increased abundance of Reactive Oxygen Species], in Stomach, Cell Line, Tumor, Mitochondria (PMID 34808100)
- Melatonin inhibits the reaction [[aminomethylphosphonic acid (AMPA) affects reactive oxygen species metabolic process] which results in increased abundance of Reactive Oxygen Species], in Neurons, Cell Line, Tumor (PMID 31874349)
- Melatonin inhibits the reaction [[arsenite results in increased reactive oxygen species metabolic process] which results in increased abundance of Reactive Oxygen Species], in Urothelium, Cell Line, Transformed, Intracellular Space (PMID 36343453)
- [MELT protein affects reactive oxygen species metabolic process] which results in increased abundance of Reactive Oxygen Species, in Neurons, Cell Line, Tumor (PMID 36535315)
- Memantine inhibits the reaction [[hydroquinone affects reactive oxygen species metabolic process] which results in increased abundance of Reactive Oxygen Species], in Retinal Pigment Epithelium, Cell Line (PMID 28961056)
- Memantine inhibits the reaction [[hydroquinone affects reactive oxygen species metabolic process] which results in increased abundance of Reactive Oxygen Species], in Ependymoglial Cells, Cell Line (PMID 28961056)
- [mephedrone affects reactive oxygen species metabolic process] which results in increased abundance of Reactive Oxygen Species, in Neurons, Cell Line, Tumor, Intracellular Space (PMID 32382956)
- [[Mercuric Chloride results in increased abundance of Mercury] which affects reactive oxygen species metabolic process] which results in decreased abundance of Reactive Oxygen Species, in Hep G2 Cells, Intracellular Space (PMID 33497711)
- [Metals, Heavy affects reactive oxygen species metabolic process] which results in increased abundance of Reactive Oxygen Species, in Hepatocytes, Cell Line, Intracellular Space (PMID 29115570)
- [Metformin affects reactive oxygen species metabolic process] which results in decreased abundance of Reactive Oxygen Species, in Cell Line, Tumor (PMID 39275926)
- [Metformin affects reactive oxygen species metabolic process] which results in decreased abundance of Reactive Oxygen Species, in Cell Line, Tumor, Neurons (PMID 39275926)
- [Metformin affects reactive oxygen species metabolic process] which results in increased abundance of Reactive Oxygen Species, in HT29 Cells (PMID 33147367)
- [Metformin affects reactive oxygen species metabolic process] which results in increased abundance of Reactive Oxygen Species, in Breast, Cell Line, Tumor, Intracellular Space (PMID 34953865)
- Metformin inhibits the reaction [[Aluminum Hydroxide affects reactive oxygen species metabolic process] which results in increased abundance of Reactive Oxygen Species], in Cell Line, Tumor (PMID 39275926)
- Metformin inhibits the reaction [[Aluminum Hydroxide affects reactive oxygen species metabolic process] which results in increased abundance of Reactive Oxygen Species], in Cell Line, Tumor, Neurons (PMID 39275926)
- Metformin inhibits the reaction [[Oleic Acid affects reactive oxygen species metabolic process] which results in increased abundance of Reactive Oxygen Species], in Hep G2 Cells (PMID 36592823)
- [Methamphetamine affects reactive oxygen species metabolic process] which results in increased abundance of Reactive Oxygen Species, in Neurons, Cell Line, Tumor (PMID 33421459)
- [[Methionine results in increased susceptibility to Gefitinib] which affects reactive oxygen species metabolic process] which results in increased abundance of Reactive Oxygen Species, in Lung, Cell Line, Tumor (PMID 38521369)
- [Methotrexate affects reactive oxygen species metabolic process] which results in increased abundance of Reactive Oxygen Species, in Hep G2 Cells (PMID 35156134)
- [Methotrexate affects reactive oxygen species metabolic process] which results in increased abundance of Reactive Oxygen Species, in Hepatocytes, Cells, Cultured (PMID 35156134)
- [methylmercuric chloride affects reactive oxygen species metabolic process] which results in increased abundance of Reactive Oxygen Species, in Embryonic Stem Cells (PMID 34328791)
- [methyl vanillate affects reactive oxygen species metabolic process] which results in increased abundance of Reactive Oxygen Species, in MCF-7 Cells (PMID 35523312)
- [methyl vanillate affects reactive oxygen species metabolic process] which results in increased abundance of Reactive Oxygen Species, in Breast, Cell Line, Tumor (PMID 35523312)
- [methyl vanillate affects reactive oxygen species metabolic process] which results in increased abundance of Reactive Oxygen Species, in Mammary Glands, Human, Cell Line, Transformed (PMID 35523312)
- [mevastatin results in increased reactive oxygen species metabolic process] which results in increased abundance of Reactive Oxygen Species, in Heart, Fibroblasts, Cells, Cultured (PMID 39431643)
- MIOX protein promotes the reaction [[Cadmium results in increased reactive oxygen species metabolic process] which results in increased abundance of Reactive Oxygen Species], in Kidney Tubules, Proximal, Epithelial Cells, Cell Line, Transformed (PMID 35100813)
- MIR142 affects the reaction [TAOK1 mRNA alternative form affects the reaction [[Glucose results in increased reactive oxygen species metabolic process] which results in increased abundance of Reactive Oxygen Species]], in Kidney Tubules, Proximal, Cell Line (PMID 38124441)
- MIR142 inhibits the reaction [[Glucose results in increased reactive oxygen species metabolic process] which results in increased abundance of Reactive Oxygen Species], in Kidney Tubules, Proximal, Cell Line (PMID 38124441)
- MIR15B mRNA inhibits the reaction [[1-Methyl-4-phenylpyridinium affects reactive oxygen species metabolic process] which results in increased abundance of Reactive Oxygen Species], in Neurons, Cell Line, Tumor (PMID 30302821)
- MIR21 affects the reaction [[sodium arsenite affects reactive oxygen species metabolic process] which results in increased abundance of Reactive Oxygen Species], in HeLa Cells, Intracellular Space (PMID 35298964)
- MIR221 mRNA inhibits the reaction [[[Zearalenone co-treated with deoxynivalenol] affects reactive oxygen species metabolic process] which results in increased abundance of Reactive Oxygen Species], in Hep G2 Cells (PMID 35090964)
- MIR34A mRNA inhibits the reaction [[crocin affects reactive oxygen species metabolic process] which results in increased abundance of Reactive Oxygen Species], in Thyroid Gland, Cell Line, Tumor, Intracellular Space (PMID 35085590)
- MIR34A mRNA inhibits the reaction [[Lithium Chloride results in increased abundance of Lithium] inhibits the reaction [[Paraquat affects reactive oxygen species metabolic process] which results in increased abundance of Reactive Oxygen Species]], in Neurons, Cell Line, Tumor (PMID 26074776)
- mitoquinone inhibits the reaction [[Paraquat affects reactive oxygen species metabolic process] which results in increased abundance of Reactive Oxygen Species], in Kidney, Cell Line, Mitochondria (PMID 38237652)
- MitoTEMPO inhibits the reaction [[Benzo(a)pyrene affects reactive oxygen species metabolic process] which results in increased abundance of Reactive Oxygen Species], in Lung, Epithelial Cells, Cell Line, Mitochondria (PMID 33421718)
- MitoTEMPO inhibits the reaction [[bisphenol AF affects reactive oxygen species metabolic process] which results in increased abundance of Reactive Oxygen Species], in Blood Platelets (PMID 33662508)
- MitoTEMPO inhibits the reaction [[bisphenol S results in increased reactive oxygen species metabolic process] which results in increased abundance of Reactive Oxygen Species], in Human Umbilical Vein Endothelial Cells (PMID 39793866)
- MitoTEMPO inhibits the reaction [[[hydroquinone co-treated with WEHI-539] affects reactive oxygen species metabolic process] which results in increased abundance of Reactive Oxygen Species], in U937 Cells, Mitochondria (PMID 35561756)
- Mn(III) 5,10,15,20-tetrakis(N-methylpyridinium-2-yl)porphyrin inhibits the reaction [[arsenite affects reactive oxygen species metabolic process] which results in increased abundance of Reactive Oxygen Species], in Epidermis, Keratinocytes, Cells, Cultured (PMID 34798142)
- [mono-(2-ethylhexyl)phthalate affects reactive oxygen species metabolic process] which results in increased abundance of Reactive Oxygen Species, in Human Umbilical Vein Endothelial Cells, Intracellular Space (PMID 28988496)
